Chorismate biosynthesis in Natranaerobius thermophilus (strain ATCC BAA-1301 / DSM 18059 / JW/NM-WN-LF)

Class: Metabolic intermediate biosynthesis

Sub-pathway: chorismate from D-erythrose 4-phosphate and phosphoenolpyruvate
Step 2 of 7: 3-dehydroquinate synthase, gene aroB (Nther_1281), UniProt B2A259, EC 4.2.3.4
  7-phospho-2-dehydro-3-deoxy-D-arabino-heptonate = 3-dehydroquinate + phosphate [RHEA:21968]
  Cofactors: Co(2+), Zn(2+), NAD(+)
  Location: Cytoplasm
  Function: Catalyzes the conversion of 3-deoxy-D-arabino-heptulosonate 7-phosphate (DAHP) to dehydroquinate (DHQ).
  Evidence for the pathway: by sequence model
